Ammonia channel (amtB, PA5287); also called Ammonia transporter

Organism: Pseudomonas aeruginosa PAO1
Location: Cell inner membrane; Multi-pass membrane protein
General function: Involved in ammonium transmembrane transporter activity
Specific function: Involved in the uptake of ammonia

Reactions
ammonium[periplasm] + H+[periplasm] => ammonium[cytosol] + H+[cytosol]
PAMDB001595 => PAMDB001595

Metabolites
Ammonia; Ammonium

Gene Ontology
Component: cell part; membrane
Function: ammonium transmembrane transporter activity; cation transmembrane transporter activity; ion transmembrane transporter activity; organic cation transmembrane transporter activity; substrate-specific transmembrane transporter activity; transmembrane transporter activity; transporter activity
Process: establishment of localization; transmembrane transport; transport